Drug group: Camphora
KEGG drug group DG00240

Members:
D00098  Camphor (USP); dl-Camphor (JP18)  <JP>
D06392  d-Camphor (JP18)

Comment:
ATC code: C01EB02
